MNXR193219: reaction in the MetaNetX namespace

Reaction: 1-hydroxy-1-phenylpropan-2-one (MNXM1114868) + methylamine (MNXM255) = (R)-2-Methylimino-1-phenylpropan-1-ol (MNXM1369277) + H(+) (MNXM1) + H2O (WATER)
Mass and charge balanced.
Compounds:
- 1-hydroxy-1-phenylpropan-2-one (MNXM1114868; chebi:149767), C9H10O2, charge 0, SMILES CC(=O)C(O)C1=CC=CC=C1
- methylamine (MNXM255; chebi:59338), CH6N, charge 1, SMILES [H]C([H])([H])[N+]([H])([H])[H]
- (R)-2-Methylimino-1-phenylpropan-1-ol (MNXM1369277; keggC:C04351), C10H13NO, charge 0, SMILES C/N=C(\C)[C@H](O)C1=CC=CC=C1
- H(+) (MNXM1; mnx:PROTON), H, charge 1, SMILES [H+]
- H2O (WATER; mnx:WATER), H2O, charge 0, SMILES [H]O[H]

The same reaction in each source database:
- MetaCyc RXN-21559: (R)-2-methylimino-1-phenylpropan-1-ol + H2O + H+ => 1-hydroxy-1-phenylpropan-2-one + methylamine
